aflatoxin-albumin adduct
Rattus norvegicus, Comparative Toxicogenomics Database, MeSH C098408

Interactions in context:
- AKR7A3 protein results in decreased abundance of aflatoxin-albumin adduct (PMID 19168568)
